2-methylbutyl acetate (cpd16872) in ModelSEED biochemistry

formula C7H14O2, charge 0

BiGG 2mbac

Formed in:
- 2-methylbutyl acetate [inside] <=> 2-methylbutyl acetate [outside] (rxn13188)
- Acetyl-CoA + 2-methyl-1-butanol <=> CoA + 2-methylbutyl acetate (rxn13369)